# trans,trans-farnesyl-diphosphate diphosphate-lyase (cyclizing, trichodiene-forming)
KEGG reaction R02306

## Equation
trans,trans-Farnesyl diphosphate <=> Trichodiene + Diphosphate

## Compounds
  Diphosphate (C00013, H4P2O7)
  trans,trans-Farnesyl diphosphate (C00448, C15H28O7P2)
  Trichodiene (C01860, C15H24)

## Substrate-product pairs
  trans,trans-Farnesyl diphosphate / Trichodiene (RC00690)

## Pathways
  Sesquiterpenoid and triterpenoid biosynthesis (map00909)

## Enzymes
  trichodiene synthase (EC 4.2.3.6)

## Orthologs
  trichodiene synthase (TRI5, K12249)

## Cross-references
  RHEA: 12055
